Tetrahydrofolylpolyglutamate biosynthesis in Saccharomyces cerevisiae (strain Zymaflore VL3) (Baker's yeast)

Class: Cofactor biosynthesis

Member: Folylpolyglutamate synthase, gene MET7, UniProt E7QKX4, EC 6.3.2.17
  (6S)-5,6,7,8-tetrahydrofolyl-(gamma-L-Glu)(n) + L-glutamate + ATP = (6S)-5,6,7,8-tetrahydrofolyl-(gamma-L-Glu)(n+1) + ADP + phosphate + H(+) [RHEA:10580]
  Cofactors: a monovalent cation
  Location: Mitochondrion inner membrane. Mitochondrion matrix. Cytoplasm
  Evidence for the pathway: by similarity
